Pathway figure: LL-37 in Bone and Periodontium Regeneration
Paper: Regulation of LL-37 in Bone and Periodontium Regeneration. Zahra Chinipardaz, et al. Life (Basel). 2022 Oct;12(10):1533. PMC9604716, F3
Possible Homo sapiens genes, matched automatically to the figure's text: IGF1R, EGFR, FPR2, TLR4

Caption: A schematic of the receptors associated with the LL-37 signaling pathway.
